Uncharacterized protein ygfJ (ygfJ, b2877, UniProt Q46810)

Organism: Escherichia coli K-12 MG1655
EC: 2.7.7.76
General function: Involved in cytidylyltransferase activity
Specific function: Specific function unknown

Reactions:
molybdenum cofactor + Cytidine triphosphate + Hydrogen ion => Pyrophosphate + Cytidylyl molybdenum cofactor

Metabolites:
Cytidine triphosphate; Hydrogen ion; molybdenum cofactor; Molybdopterin; Molybdopterin cytosine dinucleotide; Pyrophosphate

References:
PMID 9278503, PMID 16738553